p-Ethylphenol (cpd09488) in ModelSEED biochemistry

formula C8H10O, charge 0, mass 122.0; SMILES CCc1ccc(O)cc1; InChIKey HXDOZKJGKXYMEW-UHFFFAOYSA-N

Synonyms: 1-Ethyl-4-hydroxybenzene; 1-Hydroxy-4-ethylbenzene; 1-ethyl-4-hydroxybenzene; 4-Ethylphenol; 4-ethylphenol; Paraethylphenol; para-Ethylphenol

KEGG C13637; MetaCyc CPD-10596; ChEBI 49584

Formed in:
- NADH + H+ + 4-Vinylphenol => NAD + p-Ethylphenol (rxn25876, EC 1.1.1.-)
Consumed in:
- NADPH + O2 + H+ + p-Ethylphenol => H2O + NADP + 1-(4'-Hydroxyphenyl)ethanol (rxn04699, EC 1.14.13.-)
- H2O + p-Ethylphenol + Acceptor <=> S-1-(4-hydroxyphenyl)-ethanol + Donor-H2 (rxn25870, EC 1.17.99.-)
- 3-phosphoadenylylsulfate + p-Ethylphenol <=> Adenosine 3-5-bisphosphate + H+ + 4-ethylphenyl sulfate (rxn56957)